Possible mechanisms of DJB and SG in improving DCM
Role of bariatric surgery in improving diabetic cardiomyopathy: Molecular mechanisms and therapeutic perspectives (Review). Ke Song, et al. Mol Med Rep. 2024 Nov;30(5). PMC11411234, F2

Possible mechanisms of DJB and SG in improving DCM. DJB promotes GLUT-4 translocation and restores MGU by activating the PI3K/AKT signaling pathway and downstream substrates. SG improves diabetes-induced myocardial hypertrophy by inhibiting the MAPK signaling pathway. DJB, duodenal-jejunal bypass; SG, sleeve gastrectomy; DCM, diabetic cardiomyopathy; GLUT-4, glucose transporter 4; PI3K, phosphatidylinositol 3-kinase; Akt, protein kinase B; MGU, myocardial glucose uptake; P, phosphorylated; JNK, c-Jun N-terminal kinase; ERK1/2, extracellular signal-regulated kinase 1/2; TBC1D1, TBC1 domain family member 1

Text mining of the figure suggests these Homo sapiens genes: MAPK8, MAPK9, MAPK10, MAPK3, MAPK1, CRK, MAPK14, AIMP2, GRAP2, AHSA1, POLDIP2, MAPK11, MAPK12, MAPK13, AKT1, AKT2, AKT3, PIK3CA, PIK3CB, PIK3CD, PIK3CG, PIK3R3, PIK3R4, PIK3R5, PIK3R6, PIK3R1, PIK3R2, TBC1D4, TBC1D1, AGFG1, RAB10, RAB11A, RAB11B, RAB12, RAB13, RAB14, RAB15, RAB17, RAB18, RAB19, RAB1A, RAB1B, RAB1C, RAB20, RAB21, RAB22A, RAB23, RAB24, RAB25, RAB26, RAB27A, RAB27B, RAB28, RAB2A, RAB2B, RAB30, RAB31, RAB32, RAB33A, RAB33B, RAB34, RAB35, RAB36, RAB37, RAB38, RAB39A, RAB39B, RAB3A, RAB3B, RAB3C, RAB3D, RAB40A, RAB40AL, RAB40B, RAB40C, RAB41, RAB42, RAB43, RAB44, RAB4A, RAB4B, RAB5A, RAB5B, RAB5C, RAB6A, RAB6B, RAB6C, RAB7A, RAB7B, RAB29, RAB8A, RAB8B, RAB9A, RAB9B, RABL2A, RABL2B, RABL3, IFT22, SLC2A4
